ModelSEED biochemistry: compounds

7alpha,24-Dihydroxy-4-cholesten-3-one (cpd17474): formula C27H44O3, charge 0; SMILES CC(C)C(O)CC[C@@H](C)[C@H]1CC[C@H]2[C@@H]3[C@H](O)C=C4CC(=O)CC[C@]4(C)[C@H]3CC[C@]12C; InChIKey MAFPLTGBUMLABQ-XGEBBOSUSA-N; KEGG C17331; reaction: NAD + (24S)-Cholest-5-ene-3beta,7alpha,24-triol <=> NADH + H+ + 7alpha,24-Dihydroxy-4-cholesten-3-one (rxn14319)
7alpha,25-Dihydroxy-4-cholesten-3-one (cpd17475): formula C27H44O3, charge 0; SMILES C[C@H](CCCC(C)(C)O)[C@H]1CC[C@H]2[C@@H]3[C@H](O)C=C4CC(=O)CC[C@]4(C)[C@H]3CC[C@]12C; InChIKey LNGUXJIXTFQORD-HENOKILYSA-N; synonyms (7alpha)-7,25-dihydroxycholest-4-en-3-one; 7alpha,25-dihydroxycholest-4-en-3-one; 7alpha,25-dihydroxycholestenone; KEGG C17332; ChEBI 81013; reaction: NAD + 7alpha,25-Dihydroxycholesterol <=> NADH + H+ + 7alpha,25-Dihydroxy-4-cholesten-3-one (rxn13980)
Nocardicin B (cpd17484): formula C23H23N4O9, charge -1; SMILES [NH3+][C@H](CCOc1ccc(/C(=N\O)C(=O)N[C@H]2CN([C@@H](C(=O)[O-])c3ccc(O)cc3)C2=O)cc1)C(=O)[O-]; InChIKey CTNZOGJNVIFEBA-TWTPMLPMSA-M; KEGG C17350
Nocardicin D (cpd17487): formula C23H22N3O9, charge -1; SMILES [NH3+][C@H](CCOc1ccc(C(=O)C(=O)N[C@H]2CN([C@@H](C(=O)[O-])c3ccc(O)cc3)C2=O)cc1)C(=O)[O-]; InChIKey QJZHIGKJGFPGRN-FGTMMUONSA-M; KEGG C17353; MetaCyc CPD-19211
Nocardicin F (cpd17488): formula C19H16N3O7, charge -1; SMILES O=C(N[C@H]1CN([C@@H](C(=O)[O-])c2ccc(O)cc2)C1=O)/C(=N\O)c1ccc(O)cc1; InChIKey NMMOYDKOFASOBV-HKHZIIAMSA-M; synonyms (2R)-(4-hydroxyphenyl)[(3S)-3-{[(2Z)-2-(4-hydroxyphenyl)-2-(oxidoimino)acetyl]amino}-2-oxoazetidin-1-yl]acetate; KEGG C17354; MetaCyc CPD-9417; ChEBI 77885; reaction: S-Adenosyl-L-methionine + Nocardicin F <=> H+ + 5-Methylthioadenosine + Isonocardicin A (rxn44217)
2-Formyloxymethylclavam (cpd17490): formula C7H9NO4, charge 0; SMILES O=COC[C@H]1CN2C(=O)C[C@@H]2O1; InChIKey CFRVNACMJWVDID-VDTYLAMSSA-N; KEGG C17356
2-Hydroxymethylclavam (cpd17491): formula C6H9NO3, charge 0; SMILES O=C1C[C@@H]2O[C@@H](CO)CN12; InChIKey CRVXTEJTLQIKDI-XINAWCOVSA-N; KEGG C17357
Clavam-2-carboxylate (cpd17492): formula C6H6NO4, charge -1; SMILES O=C([O-])[C@H]1CN2C(=O)C[C@@H]2O1; InChIKey NMPWOLAIBCYZEP-WUJLRWPWSA-M; KEGG C17358
8-Hydroxyalanylclavam (cpd17493): formula C8H12N2O5, charge 0; SMILES [NH3+][C@H](C(=O)[O-])[C@H](O)[C@H]1CN2C(=O)C[C@@H]2O1; InChIKey QWBMUARUOXXBMI-RAZZTCBWSA-N; KEGG C17359
Alanylclavam (cpd17494): formula C8H12N2O4, charge 0; SMILES [NH3+][C@@H](C[C@H]1CN2C(=O)C[C@@H]2O1)C(=O)[O-]; InChIKey KCAIYJDHLVYANU-VPLCAKHXSA-N; KEGG C17360
Hydroxyethylclavam (cpd17495): formula C7H11NO3, charge 0; SMILES O=C1C[C@@H]2O[C@@H](CCO)CN12; InChIKey UEGDICIJUUEIOL-FSPLSTOPSA-N; synonyms 2-Hydroxyethylclavam; KEGG C17361
Clavamycin B (cpd17496): formula C13H23N4O8, charge 1; SMILES [NH3+]C[C@@H](O)C(O)[C@@H](NC(=O)[C@H]([NH3+])C(O)[C@H]1CN2C(=O)C[C@@H]2O1)C(=O)[O-]; InChIKey XBWUFTNBJKUSQL-JZRKSFJLSA-O; KEGG C17362
Clavamycin C (cpd17497): formula C13H23N4O8, charge 1; SMILES [NH3+]CC(O)C(O)[C@H]([NH3+])C(=O)N[C@H](C(=O)[O-])C(O)[C@H]1CN2C(=O)C[C@@H]2O1; InChIKey ISKGECSIKHPJAO-PBZUXATNSA-O; KEGG C17363
Clavamycin D (cpd17498): formula C13H21N3O6, charge 0; SMILES CC(C)[C@H]([NH3+])C(=O)N[C@H](C(=O)[O-])C(O)[C@H]1CN2C(=O)C[C@@H]2O1; InChIKey KGXPMPMWKPHJBD-BIWGYIBDSA-N; KEGG C17364
Clavamycin E (cpd17499): formula C11H17N3O6, charge 0; SMILES C[C@H]([NH3+])C(=O)N[C@H](C(=O)[O-])C(O)[C@H]1CN2C(=O)C[C@@H]2O1; InChIKey HYVUCUGHACXFFU-NQIQCGANSA-N; KEGG C17365
Northienamycin (cpd17503): formula C10H14N2O4S, charge 0; SMILES [NH3+]CCSC1=C(C(=O)[O-])N2C(=O)[C@H](CO)[C@H]2C1; InChIKey CORBMZCTOZNVHZ-PHDIDXHHSA-N; KEGG C17369; reaction: C20822 => Northienamycin (rxn40486)
PS-5 (cpd17504): formula C13H17N2O4S, charge -1; SMILES CC[C@H]1C(=O)N2C(C(=O)[O-])=C(SCCNC(C)=O)C[C@H]12; InChIKey MHSNTZYKSLYGOM-RKDXNWHRSA-M; synonyms Antibiotic PS 5; KEGG C17370
PS-6 (cpd17505): formula C14H19N2O4S, charge -1; SMILES CC(=O)NCCSC1=C(C(=O)[O-])N2C(=O)[C@H](C(C)C)[C@H]2C1; InChIKey SUMQHCXEWHRKGG-MWLCHTKSSA-M; synonyms Antibiotic PS 6; KEGG C17371
Epithienamycin A (cpd17506): formula C13H17N2O5S, charge -1; SMILES CC(=O)NCCSC1=C(C(=O)[O-])N2C(=O)[C@@H]([C@H](C)O)[C@H]2C1; InChIKey VUDXUIMGYZQRKK-IONOHQLYSA-M; KEGG C17372
OA-6129 D (cpd17509): formula C20H32N3O8S, charge -1; SMILES CC(O)[C@@H]1C(=O)N2[C@@H]1C[C@H](SCCNC(=O)CCNC(=O)[C@H](O)C(C)(C)CO)[C@@H]2C(=O)[O-]; InChIKey IDHUQZYNJINFBS-VWLVWCDXSA-M; KEGG C17375
OA-6129 E (cpd17510): formula C21H34N3O8S, charge -1; SMILES CC(C)(O)[C@@H]1C(=O)N2[C@@H]1C[C@H](SCCNC(=O)CCNC(=O)[C@H](O)C(C)(C)CO)[C@@H]2C(=O)[O-]; InChIKey NSMABMGRXUKVDE-IVCRCZCHSA-M; KEGG C17376
N-Acetylthienamycin (cpd17511): formula C13H17N2O5S, charge -1; SMILES CC(=O)NCCSC1=C(C(=O)[O-])N2C(=O)[C@H]([C@@H](C)O)[C@H]2C1; InChIKey VUDXUIMGYZQRKK-GTNGPMTGSA-M; KEGG C17377; reaction: Acetyl-CoA + Thienamycin <=> CoA + H+ + N-Acetylthienamycin (rxn40476)
O-Acylpseudotropine (cpd17512): formula C9H15NO2R, charge 1; SMILES *C(=O)OC1CC2CCC(C1)[NH+]2C; KEGG C17378; reaction: Pseudotropine + Acyl-CoA <=> CoA + O-Acylpseudotropine (rxn14300)
Lead oxide (cpd17513): formula H2OPb, charge 2; SMILES O.[Pb+2]; InChIKey XIGSEFJCUIAIOE-UHFFFAOYSA-N; KEGG C17379
Pellidole (cpd17514): formula C18H19N3O2, charge 0; SMILES CC(=O)N(C(C)=O)c1ccc(/N=N/c2ccccc2C)cc1C; InChIKey YIEDSISPYKQADU-FMQUCBEESA-N; synonyms Diacetylaminoazotoluene; Periphermine; KEGG C17380
Dihydroxyaluminum (cpd17515): formula H2AlO2, charge 0; KEGG C17381
Ferrous lactate (cpd17516): formula C6H10FeO6, charge 0; SMILES CC(O)C(=O)[O][Fe][O]C(=O)C(C)O; InChIKey DKKCQDROTDCQOR-UHFFFAOYSA-L; KEGG C17382
Cobaltous sulfate (cpd17517): formula CoO4S, charge 0; SMILES O=S(=O)([O-])[O-].[Co+2]; InChIKey KTVIXTQDYHMGHF-UHFFFAOYSA-L; KEGG C17383
Citronellal (cpd17518): formula C10H18O, charge 0; SMILES CC(C)=CCCC(C)CC=O; InChIKey NEHNMFOYXAPHSD-UHFFFAOYSA-N; KEGG C17384
5-Nitroguaiacol (cpd17519): formula C7H7NO4, charge 0; SMILES COc1ccc([N+](=O)[O-])cc1O; InChIKey KXKCTSZYNCDFFG-UHFFFAOYSA-N; synonyms 2-Methoxy-5-nitrophenol; 2-hydroxy-4-nitroanisole; DNAN; KEGG C17385; MetaCyc CPD-17564
4-Nitroguaiacol (cpd17520): formula C7H7NO4, charge 0; SMILES COc1cc([N+](=O)[O-])ccc1O; InChIKey IZLVFLOBTPURLP-UHFFFAOYSA-N; synonyms 2-Methoxy-4-nitrophenol; KEGG C17386
Cycleanine (cpd17521): formula C38H44N2O6, charge 2; SMILES COc1cc2c3c(c1OC)Oc1ccc(cc1)C[C@@H]1c4c(cc(OC)c(OC)c4Oc4ccc(cc4)C[C@H]3[NH+](C)CC2)CC[NH+]1C; InChIKey ANOXEUSGZWSCQL-LOYHVIPDSA-P; KEGG C17387
L-Galacturonic acid calcium salt (cpd17522): formula C12H18CaO14, charge 0; SMILES O=C[C@@H](O)[C@H](O)[C@H](O)[C@@H](O)C(=O)[O][Ca][O]C(=O)[C@H](O)[C@@H](O)[C@@H](O)[C@H](O)C=O; InChIKey ILJIJWPWFKABMW-VMWPPAERSA-L; KEGG C17388
Zinc lactate (cpd17523): formula C6H10O6Zn, charge 0; SMILES CC(O)C(=O)[O][Zn][O]C(=O)C(C)O; InChIKey CANRESZKMUPMAE-UHFFFAOYSA-L; KEGG C17389
Polybutene (cpd17524): formula C4H8, charge 0; KEGG C17390
Sakuranin (cpd17525): formula C22H24O10, charge 0; SMILES COc1cc(O[C@@H]2O[C@H](CO)[C@@H](O)[C@H](O)[C@H]2O)c2c(c1)O[C@H](c1ccc(O)cc1)CC2=O; InChIKey NEPMMBQHELYZIW-YMTXFHFDSA-N; synonyms NSC 407308; KEGG C17391; MetaCyc CPD-13510
Calcium sulfide (cpd17526): formula HCaS, charge 1; SMILES [Ca+2].[SH-]; InChIKey QSLZFPQJJGGNFN-UHFFFAOYSA-M; KEGG C17392
Methyl hesperidin (cpd17527): formula C29H36O15, charge 0; SMILES COc1ccc([C@@H]2CC(=O)c3c(O)cc(O[C@@H]4O[C@H](CO[C@@H]5O[C@@H](C)[C@H](O)[C@@H](O)[C@H]5O)[C@@H](O)[C@H](O)[C@H]4O)cc3O2)cc1OC; InChIKey GUMSHIGGVOJLBP-SLRPQMTOSA-N; KEGG C17393
Karounidiol (cpd17528): formula C30H48O2, charge 0; SMILES CC1(C)[C@H](O)CC[C@]2(C)C3=CC[C@@]4(C)[C@@H]5C[C@](C)(CO)CC[C@]5(C)CC[C@]4(C)C3=CC[C@@H]12; InChIKey UIXJVDGAGQPTFR-ZSBHZPGCSA-N; KEGG C17394
Clavamycin F (cpd17529): formula C15H24N4O7, charge 0; SMILES CC(=O)NCCC[C@H]([NH3+])C(=O)N[C@H](C(=O)[O-])C(O)[C@H]1CN2C(=O)C[C@@H]2O1; InChIKey LSRMHWSOHWFVGB-PELMRAPFSA-N; KEGG C17395
Epithienamycin B (cpd17530): formula C13H15N2O5S, charge -1; SMILES CC(=O)N/C=C/SC1=C(C(=O)[O-])N2C(=O)[C@@H]([C@H](C)O)[C@H]2C1; InChIKey PRPNUZWHFGSGRV-NJFHWYBASA-M; KEGG C17396
Epithienamycin C (cpd17531): formula C13H17N2O5S, charge -1; SMILES CC(=O)NCCSC1=C(C(=O)[O-])N2C(=O)[C@H]([C@H](C)O)[C@H]2C1; InChIKey VUDXUIMGYZQRKK-SKWCMTHISA-M; KEGG C17397
Epithienamycin D (cpd17532): formula C13H15N2O5S, charge -1; SMILES CC(=O)N/C=C/SC1=C(C(=O)[O-])N2C(=O)[C@H]([C@H](C)O)[C@H]2C1; InChIKey PRPNUZWHFGSGRV-RZFSBTTISA-M; KEGG C17398
Asparenomycin A (cpd17534): formula C14H15N2O6S, charge -1; SMILES CC(=O)N/C=C/S(=O)C1=C(C(=O)[O-])N2C(=O)/C(=C(\C)CO)[C@H]2C1; InChIKey KJQZKTFSANMFQJ-RPGQRGOQSA-M; KEGG C17400
Penicillin F (cpd17536): formula C14H19N2O4S, charge -1; SMILES CC/C=C/CC(=O)N[C@@H]1C(=O)N2[C@@H]1SC(C)(C)[C@@H]2C(=O)[O-]; InChIKey QRLCJUNAKLMRGP-ZTWGYATJSA-M; synonyms 2-Pentenylpenicillin; KEGG C17402
Penicillin X (cpd17538): formula C16H17N2O5S, charge -1; SMILES CC1(C)S[C@@H]2[C@H](NC(=O)Cc3ccc(O)cc3)C(=O)N2[C@H]1C(=O)[O-]; InChIKey AZCVBVRUYHKWHU-MBNYWOFBSA-M; KEGG C17404
Penicillin O (cpd17539): formula C13H17N2O4S2, charge -1; SMILES C=CCSCC(=O)N[C@@H]1C(=O)N2[C@@H]1SC(C)(C)[C@@H]2C(=O)[O-]; InChIKey QULKGELYPOJSLP-WCABBAIRSA-M; KEGG C17405
Chinese gallotannin (cpd17540): formula C76H51O46, charge -1; SMILES O=C(OC[C@H]1O[C@@H](OC(=O)c2cc(O)c(O)c(OC(=O)c3cc(O)c([O-])c(O)c3)c2)[C@H](OC(=O)c2cc(O)c(O)c(OC(=O)c3cc(O)c(O)c(O)c3)c2)[C@@H](OC(=O)c2cc(O)c(O)c(OC(=O)c3cc(O)c(O)c(O)c3)c2)[C@@H]1OC(=O)c1cc(O)c(O)c(OC(=O)c2cc(O)c(O)c(O)c2)c1)c1cc(O)c(O)c(OC(=O)c2cc(O)c(O)c(O)c2)c1; InChIKey LRBQNJMCXXYXIU-PPKXGCFTSA-M; synonyms Tannic_acid; tannic acid; KEGG C17409; MetaCyc CPD-17778
Platycodin D (cpd17541): formula C57H92O28, charge 0; SMILES C[C@@H]1O[C@@H](O[C@H]2[C@H](OC(=O)[C@]34CCC(C)(C)C[C@H]3C3=CC[C@@H]5[C@@]6(C)C[C@H](O)[C@H](O[C@@H]7O[C@H](CO)[C@@H](O)[C@H](O)[C@H]7O)C(CO)(CO)[C@@H]6CC[C@@]5(C)[C@]3(C)C[C@H]4O)OC[C@H](O)[C@@H]2O)[C@H](O)[C@H](O)[C@H]1O[C@@H]1OC[C@@H](O)[C@H](O[C@@H]2OC[C@](O)(CO)[C@H]2O)[C@H]1O; InChIKey CYBWUNOAQPMRBA-NDTOZIJESA-N; KEGG C17410
o-Methylpsychotrine (cpd17542): formula C29H39N2O4, charge 1; SMILES CC[C@H]1C[NH+]2CCc3cc(OC)c(OC)cc3[C@@H]2C[C@@H]1CC1=NCCc2cc(OC)c(OC)cc21; InChIKey FBRKYRSUSJWLHH-HMHJJOSWSA-O; synonyms 1',2'-Dehydroemetin; KEGG C17411
Shikonin (cpd17543): formula C16H16O5, charge 0; SMILES CC(C)=CC[C@@H](O)C1=CC(=O)c2c(O)ccc(O)c2C1=O; InChIKey NEZONWMXZKDMKF-SNVBAGLBSA-N; KEGG C17412; reaction: Deoxyshikonin => Shikonin (rxn15914)
Acetylshikonin (cpd17544): formula C18H18O6, charge 0; SMILES CC(=O)OC(CC=C(C)C)C1=CC(=O)c2c(O)ccc(O)c2C1=O; InChIKey WNFXUXZJJKTDOZ-UHFFFAOYSA-N; KEGG C17413; MetaCyc CPD-19545
Isobutylshikonin (cpd17545): formula C20H22O6, charge 0; SMILES CC(C)=CC[C@@H](OC(=O)C(C)C)C1=CC(=O)c2c(O)ccc(O)c2C1=O; InChIKey BVRYLTBIGIAADD-MRXNPFEDSA-N; synonyms Isobutyrylshikonin; KEGG C17414
Dmask (cpd17546): formula C21H22O6, charge 0; SMILES CC(C)=CC[C@@H](OC(=O)C=C(C)C)C1=CC(=O)c2c(O)ccc(O)c2C1=O; InChIKey BATBOVZTQBLKIL-QGZVFWFLSA-N; synonyms beta,beta-Dimethylacrylshikonin; KEGG C17415
Astrapterocarpan (cpd17547): formula C17H16O5, charge 0; SMILES COc1ccc2c(c1OC)O[C@H]1c3ccc(O)cc3OC[C@@H]21; InChIKey UOVGCLXUTLXAEC-WFASDCNBSA-N; synonyms (6aR,11aR)-3-Hydroxy-9,10-dimethoxypterocarpan; KEGG C17416
Onjisaponin F (cpd17548): formula C75H111O36, charge -1; SMILES COc1cc(/C=C/C(=O)O[C@@H]2[C@H](O)[C@@H](O[C@@H]3O[C@@H](C)[C@H](O[C@@H]4OC[C@@H](O)[C@H](O[C@@H]5OC[C@H](O)[C@H](O)[C@H]5O)[C@H]4O)[C@@H](O[C@@H]4OC[C@](O)(CO)[C@H]4O)[C@H]3O)[C@H](OC(=O)[C@]34CCC(C)(C)C[C@H]3C3=CC[C@@H]5[C@@]6(C)C[C@H](O)[C@H](O[C@@H]7O[C@H](CO)[C@@H](O)[C@H](O)[C@H]7O)[C@@](C)(C(=O)[O-])[C@@H]6CC[C@@]5(C)[C@]3(CO)CC4)O[C@@H]2C)cc(OC)c1OC; InChIKey HDLNHPZHTNFCNP-JJEFWQELSA-M; synonyms Polygalasaponin XXXI; KEGG C17417
Genisteine (cpd17549): formula C15H28N2, charge 2; SMILES C1CC[NH+]2C[C@@H]3C[C@@H](C[NH+]4CCCC[C@H]34)[C@H]2C1; InChIKey SLRCCWJSBJZJBV-BYNSBNAKSA-P; synonyms Genisteine-alkaloid; alpha-Isosparteine; KEGG C17418